EC 2.4.1.218: hydroquinone glucosyltransferase (BRENDA)
Reaction: UDP-glucose + hydroquinone = UDP + hydroquinone-O-beta-D-glucopyranoside
Class: Transferases > Glycosyltransferases > Hexosyltransferases
Synonyms: arbutin synthase, arbutin synthetase, AS, glucosyltransferase, uridine diphosphoglucose-hydroquinone, hydroquinone glucosyl transferase, hydroquinone O-glucosyltransferase, hydroquinone:O-glucosyltransferase, More, uridine diphosphate-glucose:hydroquinone glucosyltransferase
KEGG pathways: Biosynthesis of secondary metabolites
MetaCyc pathways: phenolic malonylglucosides biosynthesis; phenylpropanoid volatiles glycoconjugation (tomato); salicin biosynthesis; superpathway of scopolin and esculin biosynthesis

Protein:
- Rauvolfia serpentina [Arend 2000, Arend 2001]
- AS (Q9AR73); Rauvolfia serpentina [Hefner 2002, Hefner 2003, Shen 2017]
- LOC123068197 (D8LAL9); Triticum aestivum [Huma 2014]

Reaction and mechanism:
- UDP-glucose + hydroquinone = UDP + hydroquinone-O-beta-D-glucopyranoside (reaction mechanism, the NRD domain with residue Glu368 is required for activity, His360 is crucial for activity); Rauvolfia serpentina [Hefner 2003]

Natural substrates and products:
- because hydroquinone and arbutin seem not to be naturally occuring compounds in Rauvolfia plants or cell culture, the enzyme must have another substrate specificity; Rauvolfia serpentina [Arend 2000]
- UDP-glucose + hydroquinone -> UDP + hydroquinone-O-beta-D-glucopyranoside; Rauvolfia serpentina, Triticum aestivum [Hefner 2003, Huma 2014]

Substrates and products:
- no activity with UDPmannose, UDPgalactose or UDPglucuronic acid; Rauvolfia serpentina [Hefner 2002]
- substrate specificity of wild-type and E368A mutant enzymes, overview; Rauvolfia serpentina [Hefner 2003]
- CDP-glucose + hydroquinone -> CDP + hydroquinone-O-beta-D-glucopyranoside (2% of the activity with UDPglucose); Rauvolfia serpentina [Hefner 2002]
- TDP-glucose + hydroquinone -> TDP + hydroquinone-O-beta-D-glucopyranoside (68.8% of the activity with UDPglucose); Rauvolfia serpentina [Hefner 2002]
- UDP-alpha-D-glucose + 3-hydroxyflavone -> UDP + 3-[(beta-D-glucopyranosyl)oxy]-flavone (5.4% of the activity with hydroquinone); Rauvolfia serpentina [Hefner 2002]
- UDP-alpha-D-glucose + biphenyl-2-ol -> UDP + [1,1'-biphenyl]-2-yl beta-D-glucopyranoside (1.1% of the activity with hydroquinone); Rauvolfia serpentina [Hefner 2002]
- UDP-alpha-D-glucose + hydroquinone -> UDP + hydroquinone-O-beta-D-glucopyranoside; Rauvolfia serpentina [Shen 2017]
- UDP-alpha-D-glucose + kaempferol -> UDP + ? (1.0% of the activity with hydroquinone); Rauvolfia serpentina [Hefner 2002]
- UDP-alpha-D-glucose + quercetin -> UDP + ? (2.6% of the activity with hydroquinone); Rauvolfia serpentina [Hefner 2002]
- UDP-glucose + 2-methoxy-hydroquinone -> UDP + 1-O-(4-hydroxy-2-methoxyphenyl)-beta-D-glucopyranoside (16.7% of the activity with hydroquinone); Rauvolfia serpentina [Hefner 2002]
- UDP-glucose + 3-methoxyphenol -> UDP + 1-O-(3-methoxyphenyl)-beta-D-glucopyranoside (10.9% of the activity with hydroquinone); Rauvolfia serpentina [Hefner 2002]
- UDP-glucose + 3-methoxyphenol -> UDP + 3-methoxyphenyl-beta-D-glucoside (11.8% of the activity with hydroquinone, wild-type enzyme); Rauvolfia serpentina [Hefner 2003]
- UDP-glucose + 4-benzyloxyphenol -> UDP + (4-benzyloxyphenyl)-beta-D-glucopyranoside (1.4% of the activity with hydroquinone); Rauvolfia serpentina [Hefner 2002]
- UDP-glucose + 4-chloro-2-methylphenol -> UDP + 1-O-(4-chloro-2-methylphenyl)-beta-D-glucopyranoside (19.0% of the activity with hydroquinone); Rauvolfia serpentina [Hefner 2002]
- UDP-glucose + 4-chlorophenol -> UDP + (4-chlorophenyl)-beta-D-glucopyranoside (7.5% of the activity with hydroquinone); Rauvolfia serpentina [Hefner 2002]
- UDP-glucose + 4-hydroxyacetophenone -> UDP + (4-acetophenyl)-beta-D-glucopyranoside (,1.8% of the activity with hydroquinone); Rauvolfia serpentina [Hefner 2002, Arend 2001]
- UDP-glucose + 4-hydroxybenzaldehyde -> UDP + 4-beta-D-glucopyranosyloxy-benzaldehyde (7.3% of the activity with hydroquinone, wild-type enzyme); Rauvolfia serpentina [Hefner 2003]
- UDP-glucose + 4-hydroxybenzaldehyde -> UDP + 4-formylphenyl beta-D-glucopyranoside (8.6% of the activity with hydroquinone); Rauvolfia serpentina [Hefner 2002]
- UDP-glucose + 4-hydroxythiophenol -> UDP + (4-thiophenyl)-beta-D-glucopyranoside (1.2% of the activity with hydroquinone); Rauvolfia serpentina [Hefner 2002]
- UDP-glucose + 4-methylphenol -> UDP + (4-methylphenyl)-beta-D-glucopyranoside (2.8% of the activity with hydroquinone); Rauvolfia serpentina [Hefner 2002]
- UDP-glucose + 4-nitrophenol -> UDP + (4-nitrophenyl)-beta-D-glucopyranoside (6.2% of the activity with hydroquinone); Rauvolfia serpentina [Hefner 2002]
- UDP-glucose + 7-hydroxyflavone -> UDP + 7-beta-D-glucopyranosyloxy-2-phenylchromen-4-one (3.0% of the activity with hydroquinone); Rauvolfia serpentina [Hefner 2002]
- UDP-glucose + 8-hydroxyquinoline -> UDP + 8-hydroxyquinolin-beta-D-glucoside (11.9% of the activity with hydroquinone, wild-type enzyme); Rauvolfia serpentina [Hefner 2003]
- UDP-glucose + apigenin -> UDP + ? (5.8% of the activity with hydroquinone); Rauvolfia serpentina [Hefner 2002]
- UDP-glucose + beta-naphthol -> UDP + 2-naphthyl-beta-D-glucopyranoside (18.4% of the activity with hydroquinone, wild-type enzyme); Rauvolfia serpentina [Hefner 2003]
- UDP-glucose + carvacrol -> UDP + (2-methyl-5-isopropylphenyl)-beta-D-glucopyranoside (1.0% of the activity with hydroquinone); Rauvolfia serpentina [Hefner 2002]
- UDP-glucose + coniferyl alcohol -> UDP + coniferin (1.2% of the activity with hydroquinone); Rauvolfia serpentina [Hefner 2002, Arend 2001]
- UDP-glucose + eugenol -> UDP + (4-allyl-2-methoxyphenyl)-beta-D-glucopyranoside (4.1% of the activity with hydroquinone, wild-type enzyme); Rauvolfia serpentina [Hefner 2003]
- UDP-glucose + eugenol -> UDP + (4-allyl-2-methoxyphenyl)-beta-D-glucopyranoside (6.2% of the activity with hydroquinone); Rauvolfia serpentina [Hefner 2002, Arend 2001]
- UDP-glucose + hydroquinone -> UDP + hydroquinone-O-beta-D-glucopyranoside; Rauvolfia serpentina [Arend 2000, Hefner 2002, Arend 2001]
- UDP-glucose + hydroquinone -> UDP + hydroquinone-O-beta-D-glucopyranoside (highly preferred substrate); Rauvolfia serpentina [Hefner 2003]
- UDP-glucose + methylvanillate -> UDP + 4-(beta-D-glucopyranosyloxy)-3-methoxybenzoic acid (2.2% of the activity with hydroquinone); Rauvolfia serpentina [Hefner 2002, Arend 2001]
- UDP-glucose + phenol -> UDP + phenyl-beta-D-glucopyranoside (5.1% of the activity with hydroquinone); Rauvolfia serpentina [Hefner 2002, Arend 2001]
- UDP-glucose + resorcinol -> UDP + (3-hydroxyphenyl)-beta-D-glucopyranoside (7.8% of the activity with hydroquinone, wild-type enzyme); Rauvolfia serpentina [Hefner 2003]
- UDP-glucose + resorcinol -> UDP + (3-hydroxyphenyl)-beta-D-glucopyranoside (8.7% of the activity with hydroquinone); Rauvolfia serpentina [Hefner 2002, Arend 2001]
- UDP-glucose + saligenin -> UDP + 2-(hydroxymethyl)phenyl beta-D-glucopyranoside (9.4% of the activity with hydroquinone); Rauvolfia serpentina [Hefner 2002, Arend 2001]
- UDP-glucose + scopoletin -> UDP + 7-beta-D-glucopyranosyloxy-6-methoxychromen-2-one (3.0% of the activity with hydroquinone); Rauvolfia serpentina [Hefner 2002]
- UDP-glucose + scopoletin -> UDP + scopoletin-beta-D-glucoside (3.5% of the activity with hydroquinone, wild-type enzyme); Rauvolfia serpentina [Hefner 2003]
- UDP-glucose + thymol -> UDP + (2-isopropyl-5-methyl-phenyl)-beta-D-glucopyranoside (7.6% of the activity with hydroquinone); Rauvolfia serpentina [Hefner 2002, Arend 2001]
- UDP-glucose + umbelliferone -> UDP + 7-beta-D-glucopyranosyloxy-chromen-2-one (3.6% of the activity with hydroquinone); Rauvolfia serpentina [Hefner 2002]
- UDP-glucose + umbelliferone -> UDP + umbelliferyl beta-D-glucoside (5.1% of the activity with hydroquinone, wild-type enzyme); Rauvolfia serpentina [Hefner 2003]
- UDP-glucose + vanillic acid -> UDP + 4-(beta-D-glucopyranosyloxy)-3-methoxybenzoic acid (1.0% of the activity with hydroquinone); Rauvolfia serpentina [Hefner 2002, Arend 2001]
- UDP-glucose + vanillin -> UDP + 4-beta-D-glucopyranosyloxy-3-methoxy-benzaldehyde (9.4% of the activity with hydroquinone); Rauvolfia serpentina [Hefner 2002, Arend 2001]
- UDP-glucose + vanillin -> UDP + vanillin-O-beta-D-glucopyranoside (10.6% of the activity with hydroquinone, wild-type enzyme); Rauvolfia serpentina [Hefner 2003]

Metals and ions:
- Mg2+ (10 mM, increases the conversion rate to 168.3%); Rauvolfia serpentina [Hefner 2002]
- Ni2+ (required, metalloenzyme); Triticum aestivum [Huma 2014]

Inhibitors (-):
- enzyme molecular docking of urease inhibitors hydroquinone, phenyl phosphorodiamate, and N-(n-butyl) phosphorothiocic triamide, three-dimensional structure analysis using homology modeling, and interactions analysis, overview; Triticum aestivum [Huma 2014]
- Ca2+ (10 mM, 24.4% inhibition); Rauvolfia serpentina [Hefner 2002]
- Co2+ (10 mM, 54.2% inhibition); Rauvolfia serpentina [Hefner 2002]
- dichlorophen; Rauvolfia serpentina [Arend 2000, Hefner 2002]
- Hg2+ (10 mM, complete inhibition, reversed by addition of 20 mM 2-mercaptoethanol); Rauvolfia serpentina [Hefner 2002]
- hydroquinone (Glu274 is acting as an acidic backbone acceptor residue. Lys262, a basic amino acid from the active site of wheat Hydroquinone glucosyltransferase interacts with the hydroxyl group of hydroquinone and behaves as a side chain donor molecule. Asp264 is also observed as an interacting residue from the active site of hydroquinone glucosyltransferase. It binds to the hydroxyl group of hydroquinone inhibitor and donates hydrogen ion from its side chain group); Triticum aestivum [Huma 2014]
- Mn2+ (10 mM, 24.7% inhibition); Rauvolfia serpentina [Hefner 2002]
- N-(n-butyl) phosphorothiocic triamide (Glu274 is acting as an acidic backbone donor residue and interacts with the amino group of the inhibitor); Triticum aestivum [Huma 2014]
- phenyl phosphorodiamate (Glu395 is directly interacting with amino group of the inhibitor); Triticum aestivum [Huma 2014]
- Zn2+ (10 mM, 87.4% inhibition); Rauvolfia serpentina [Hefner 2002]

Ki:
- 0.00009 mM for dichlorophen; Rauvolfia serpentina [Arend 2000]

KM:
- Km value for hydroquinone is below 0.001 mM; Rauvolfia serpentina [Hefner 2002, Arend 2001]
- 0.077 mM for UDPglucose; Rauvolfia serpentina [Hefner 2002]
- 0.398 mM for Vanillin (pH 7.5, 50°C, recombinant mutant E368A); Rauvolfia serpentina [Hefner 2003]
- 0.411 mM for Vanillin (pH 7.5, 50°C, recombinant mutant E368D); Rauvolfia serpentina [Hefner 2003]
- 0.43 mM for hydroquinone (pH 7.5, 30°C); Rauvolfia serpentina [Shen 2017]
- 0.44 mM for Vanillin; Rauvolfia serpentina [Hefner 2002]
- 0.44 mM for Vanillin (pH 7.5, 50°C, recombinant wild-type enzyme); Rauvolfia serpentina [Hefner 2003]
- 0.452 mM for Vanillin (pH 7.5, 50°C, recombinant mutant L86I); Rauvolfia serpentina [Hefner 2003]
- 0.55 mM for umbelliferone; Rauvolfia serpentina [Hefner 2002]
- 0.706 mM for Vanillin (pH 7.5, 50°C, recombinant mutant A204V); Rauvolfia serpentina [Hefner 2003]
- 1.1 mM for TDPglucose; Rauvolfia serpentina [Hefner 2002]

kcat:
- 0.00038 s-1 for hydroquinone (pH 7.5, 30°C); Rauvolfia serpentina [Shen 2017]
- 0.08 s-1 for Vanillin (pH 7.5, 50°C, recombinant mutant E368A); Rauvolfia serpentina [Hefner 2003]
- 0.12 s-1 for Vanillin (pH 7.5, 50°C, recombinant mutant E368D); Rauvolfia serpentina [Hefner 2003]
- 1.3 s-1 for Vanillin (pH 7.5, 50°C, recombinant mutant A204V); Rauvolfia serpentina [Hefner 2003]
- 1.84 s-1 for Vanillin (pH 7.5, 50°C, recombinant mutant L86I); Rauvolfia serpentina [Hefner 2003]
- 2.59 s-1 for Vanillin (pH 7.5, 50°C, recombinant wild-type enzyme); Rauvolfia serpentina [Hefner 2003]

kcat/KM:
- 0.0009 mM-1 s-1 for hydroquinone (pH 7.5, 30°C); Rauvolfia serpentina [Shen 2017]

Specific activity:
- substrate specificity of wild-type and E368A mutant enzymes, overview; Rauvolfia serpentina [Hefner 2003]
- 0.003 µmol/min/mg (purified recombinant mutant H360E, substrate hydroquinone); Rauvolfia serpentina [Hefner 2003]
- 0.01 µmol/min/mg (purified recombinant mutant H360K, substrate hydroquinone); Rauvolfia serpentina [Hefner 2003]
- 0.013 µmol/min/mg (purified recombinant mutant H360R, substrate hydroquinone); Rauvolfia serpentina [Hefner 2003]
- 0.054 µmol/min/mg (purified recombinant mutant E368D, substrate vanillin); Rauvolfia serpentina [Hefner 2003]
- 0.066 µmol/min/mg (purified recombinant mutant E368A, substrate vanillin); Rauvolfia serpentina [Hefner 2003]
- 0.79 µmol/min/mg (purified recombinant mutant A204V, substrate vanillin); Rauvolfia serpentina [Hefner 2003]
- 1.07 µmol/min/mg (purified recombinant mutant E368D, substrate hydroquinone); Rauvolfia serpentina [Hefner 2003]
- 1.22 µmol/min/mg (purified recombinant mutant L86I, substrate vanillin); Rauvolfia serpentina [Hefner 2003]
- 1.44 µmol/min/mg (purified recombinant mutant E368A, substrate hydroquinone); Rauvolfia serpentina [Hefner 2003]
- 1.45 µmol/min/mg (purified recombinant wild-type enzyme, substrate vanillin); Rauvolfia serpentina [Hefner 2003]
- 10.82 µmol/min/mg (purified recombinant mutant L86I, substrate hydroquinone); Rauvolfia serpentina [Hefner 2003]
- 12.17 µmol/min/mg (purified recombinant wild-type enzyme, substrate hydroquinone); Rauvolfia serpentina [Hefner 2003]
- 8.34 µmol/min/mg (purified recombinant mutant A204V, substrate hydroquinone); Rauvolfia serpentina [Hefner 2003]

Source tissue:
- cell culture; Rauvolfia serpentina [Arend 2000, Hefner 2002]
- cell suspension culture; Rauvolfia serpentina [Hefner 2003]

Variants:
- generation of the typical E-E motif of the enzyme does not convert a NRD1beta enzyme into a NRD1alpha enzyme; Rauvolfia serpentina [Hefner 2003]
- A204V (site-directed mutagenesis, mutant shows slightly reduced activity compared to the wild-type enzyme); Rauvolfia serpentina [Hefner 2003]
- E368A (site-directed mutagenesis, mutant shows reduced activity compared to the wild-type enzyme); Rauvolfia serpentina [Hefner 2003]
- E368D (site-directed mutagenesis, mutant shows reduced activity compared to the wild-type enzyme); Rauvolfia serpentina [Hefner 2003]
- H360E (site-directed mutagenesis, mutant shows about 4000fold reduced activity compared to the wild-type enzyme); Rauvolfia serpentina [Hefner 2003]
- H360K (site-directed mutagenesis, mutant shows about 1000fold reduced activity compared to the wild-type enzyme); Rauvolfia serpentina [Hefner 2003]
- H360R (site-directed mutagenesis, mutant shows about 1000fold reduced activity compared to the wild-type enzyme); Rauvolfia serpentina [Hefner 2003]
- L86I (site-directed mutagenesis, mutant shows slightly reduced activity compared to the wild-type enzyme); Rauvolfia serpentina [Hefner 2003]

Subunits:
- x * 51800, calculation from nucleotide sequence; Rauvolfia serpentina [Arend 2001]
- x * 52000, SDS-PAGE; Rauvolfia serpentina [Arend 2000]

Molecular weight:
- 51800 Da (x * 51800, calculation from nucleotide sequence); Rauvolfia serpentina [Arend 2001]
- 52000 Da (x * 52000, SDS-PAGE); Rauvolfia serpentina [Arend 2000]

pH optimum:
- 4.5 (and a second optimum at pH 6.8 in phosphate buffer, and a second optimum at pH 7.5 in citric acid buffer); Rauvolfia serpentina [Hefner 2002]
- 6.8 (and a second optimum at pH 4.5, phosphate buffer); Rauvolfia serpentina [Hefner 2002]
- 7.5 (and a second optimum at pH 4.5, citric acid buffer); Rauvolfia serpentina [Hefner 2002]
- 7.5 (assay at); Rauvolfia serpentina [Hefner 2003]

Temperature optimum:
- 50 °C; Rauvolfia serpentina [Arend 2001]
- 50 °C (assay at); Rauvolfia serpentina [Hefner 2003]
- 50 °C (recombinant enzyme); Rauvolfia serpentina [Hefner 2002]

Thermal stability:
- 50 °C (1 h, stable); Rauvolfia serpentina [Arend 2000]

Cloning:
- cDNA with 6xHis tag; Rauvolfia serpentina [Hefner 2002]
- DNA and amino acid sequence determination and analysis, expression of His-tagged wild-type and mutant enzymes in Escherichia coli strain M15; Rauvolfia serpentina [Hefner 2003]
- expression in Escherichia coli; Rauvolfia serpentina [Hefner 2002, Arend 2001]

Purification:
- recombinant His-tagged wild-type and mutant enzymes from Escherichia coli by nickel affinity chromatography; Rauvolfia serpentina [Hefner 2003]

Application:
- synthesis (an artificial pathway is established in Escherichia coli for high-level production of arbutin from simple carbon sources in Escherichia coli for high-level production of arbutin from simple carbon sources. Introduction of the genes for 4-hydroxybenzoate 1-hydroxylase from Candida parapsilosis CBS604 and hydroquinone glucosyltransferase from Rauvolfia serpentina into Escherichia coli leads to the production of 54.71 mg/l of arbutin from glucose. Further redirection of carbon flux into arbutin biosynthesis pathway by enhancing shikimate pathway genes enables production of 3.29 g/l arbutin. Final optimization of glucose concentration added in the culture medium is able to further improve the titer of arbutin to 4.19 g/l in shake flasks experiments); Rauvolfia serpentina [Shen 2017]
- synthesis (formation of arbutin, which is a potent inhibitor of human melanin biosynthesis with commercial value); Rauvolfia serpentina [Arend 2001]

Names used:
- the enzyme belongs to the NRD1beta family of glycosyltransferases; Rauvolfia serpentina [Hefner 2003]
- arbutin synthase; Rauvolfia serpentina [Hefner 2003, Shen 2017]
- AS; Rauvolfia serpentina [Hefner 2003]
- hydroquinone glucosyl transferase; Triticum aestivum [Huma 2014]

References:
[Arend 2000] Arend, J.; Warzecha, H.; Stöckigt, J. Hydroquinone:O-glucosyltransferase from cultivated Rauvolfia cells: enrichment and partial amino acid sequences (2000), Phytochemistry, 53, 187-193.
[Hefner 2002] Hefner, T.; Arend, J.; Warzecha, H.; Siems, K.; Stöckigt, J. Arbutin synthase, a novel member of the NRD1beta glycosyltransferase family, is a unique multifunctional enzyme converting various natural products and xenobiotics (2002), Bioorg. Med. Chem., 10, 1731-1741.
[Arend 2001] Arend, J.; Warzecha, H.; Hefner, T.; Stöckigt, J. Utilizing genetically engineered bacteria to produce plant-specific glucosides (2001), Biotechnol. Bioeng., 76, 126-131.
[Hefner 2003] Hefner, T.; Stockigt, J. Probing suggested catalytic domains of glycosyltransferases by site-directed mutagenesis (2003), Eur. J. Biochem., 270, 533-538.
[Huma 2014] Huma, T.; Maryam, A.; Qamar, T.U. Molecular modeling and docking of wheat hydroquinone glucosyl transferase by using hydroquinone, phenyl phosphorodiamate and n-(n butyl) phosphorothiocic triamide as inhibitors (2014), Bioinformation, 10, 124-129.
[Shen 2017] Shen, X.; Wang, J.; Wang, J.; Chen, Z.; Yuan, Q.; Yan, Y. High-level de novo biosynthesis of arbutin in engineered Escherichia coli (2017), Metab. Eng., 42, 52-58 .